T-box(Ala) regulon
Pediococcus pentosaceus ATCC 25745, RegPrecise 3

Biological process: Amino acid metabolism
Effector: Ala-tRNA
Regulator family: RF00230
Regulog: T-box(Ala) - Lactobacillaceae
Regulator type: RNA regulatory element
Size: 1 genes in 1 operons
Method: comparative genomics reconstruction; positions are relative to the first gene's start codon

Regulated operons:
- alaS. Element: AAAATCATTTGAGAT... at -228 (score 62.8). Genes: alaS (PEPE_1263): Alanyl-tRNA synthetase (EC 6.1.1.7).
